MNXR192121: gibberellin 3beta-dioxygenase

Reaction: gibberellin A1 + CO2 + succinate = gibberellin A20 + 2-oxoglutarate + O2
Mass and charge balanced.
EC numbers: 1.14.11.15 (gibberellin 3beta-dioxygenase)

The same reaction in each source database:
- Rhea 10104: gibberellin A20 + 2-oxoglutarate + O2 = gibberellin A1 + succinate + CO2
- SABIO-RK 8707: O2 + 2-Oxoglutarate + Gibberellin A20 = CO2 + Succinate + Gibberellin A1
